fruquintinib
Type: synthetic organic, approved drug

Targets:
- fms related receptor tyrosine kinase 1 [FLT1] (inhibitor, inhibition, selective; pIC50 7.5; human; PMID 25482937)
- fms related receptor tyrosine kinase 4 [FLT4] (inhibitor, inhibition, selective; pIC50 9.3; human; PMID 25482937)
- kinase insert domain receptor [KDR] (inhibitor, inhibition, selective; pIC50 7.6; human; PMID 25482937)
- kinase insert domain receptor [KDR] (inhibitor, inhibition, selective; pIC50 7.5; human; PMID 25482937)